Ribosomal RNA small subunit methyltransferase B (rsmB, PA0017)

Organism: Pseudomonas aeruginosa PAO1
Location: Cytoplasm (Potential)
General function: Defense mechanisms
Specific function: Specifically methylates the cytosine at position 967 (m5C967) of 16S rRNA